A drug

## Properties
* Formula: C18H24NO. Cl
* Exact mass: 305.1546
* Mol weight: 305.84

## Efficacy
* Antidepressant, Nootropic

This drug is Bifemelane hydrochloride (JAN).
KEGG drug D01793

## Classification
* Anatomical Therapeutic Chemical (ATC) classification > N NERVOUS SYSTEM > N06 PSYCHOANALEPTICS > N06A ANTIDEPRESSANTS > N06AX Other antidepressants > N06AX08 Bifemelane

## Comment
* ATC code: N06AX08
* Chemical structure group: DG00955

## Cross-references
* CAS: 62232-46-6
* PubChem: 7848855
* ChEBI: 31285
* LigandBox: D01793
* J-GLOBAL: J246.879D
